Pathway figure: Wnt/Beta-catenin signaling pathway
Paper: The NcRNA/Wnt axis in lung cancer: oncogenic mechanisms, remarkable indicators and therapeutic targets. Yang Zhong, et al. J Transl Med. 2025;23(NA). PMC11907837, F1
Text mining of the figure suggests these Homo sapiens genes: LRP5, LRP6, APC, CTNNB1

Caption: Wnt/β-catenin signaling pathway. When the Wnt pathway is activated, Wnt ligands are recognized by FZD and LRP5/6. This leads to the recruitment of AXIN and GSK-3β to the cell membrane by activated DVL, causing the disassembly of the β-catenin destruction complex and removing its ability to degrade β-catenin. Subsequently, β-catenin translocates from the cytoplasm to the nucleus, where it activates its target genes by interacting with TCF/LEF. When the Wnt/β-catenin pathway is inactive, the β-catenin destruction complex, composed of AXIN, APC, GSK-3β, and CK-1α, leads to the phosphorylation of β-catenin by CK1α and GSK3β, followed by its degradation by the proteasome
